Organism: Desulfitobacterium hafniense (strain Y51)

Sub-pathway: CoA from (R)-pantothenate
Step 1 of 5: Type III pantothenate kinase, gene coaX (DSY0216), UniProt Q251N7, EC 2.7.1.33
  (R)-pantothenate + ATP = (R)-4'-phosphopantothenate + ADP + H(+) [RHEA:16373]
  Cofactors: NH4(+), K(+)
  Location: Cytoplasm
  Function: Catalyzes the phosphorylation of pantothenate (Pan), the first step in CoA biosynthesis.
  Evidence for the pathway: by sequence model
Step 4 of 5: Phosphopantetheine adenylyltransferase, gene coaD (DSY1313), UniProt Q24XZ0, EC 2.7.7.3
  (R)-4'-phosphopantetheine + ATP + H(+) = 3'-dephospho-CoA + diphosphate [RHEA:19801]
  Cofactors: Mg(2+)
  Location: Cytoplasm
  Function: Reversibly transfers an adenylyl group from ATP to 4'-phosphopantetheine, yielding dephospho-CoA (dPCoA) and pyrophosphate.
  Evidence for the pathway: by sequence model

Pathway: coenzyme A biosynthesis (cofactor biosynthesis) in Desulfitobacterium hafniense (strain Y51).
